Tmem11 (MGI:MGI:2144726)
Organism: Mus musculus
Type: Gene Ontology causal activity model

Annotated activities:
- Tmem11 has no recorded molecular function [GO_REF:0000015]
Other statements:
- Tmem11 (located in mitochondrion) [PMID 18614015]